Organism: Homo sapiens

Components:
- CASP1 (Caspase-1, UniProt P29466)
- NLRP1 (NACHT, LRR and PYD domains-containing protein 1, UniProt Q9C000)
- PYCARD (Apoptosis-associated speck-like protein containing a CARD, UniProt Q9ULZ3)

Disease: Vitiligo [EFO:0004208]: A disorder consisting of areas of macular depigmentation, commonly on extensor aspects of extremities, on the face or neck, and in skin folds. Age of onset is often in young adulthood and the condition tends to progress gradually with lesions enlarging and extending until a quiescent state is reached.
Comment: The complex appears to have different localization in different cell types.
EC: 3.4.22.36
PDB structures: 2fqq, 2h48, 1rww, 1rwx, 1sc3, 2h4w, 2h4y, 2h51, 2h54, 2hbq, 2hbr, 3j63, 1bmq, 6n1h, 1ibc, 1ice, 1rwk, 1rwm, 1rwn, 1rwo, 1rwp, 1rwv, 1sc1, 1sc4, 2hby, 2hbz, 3d6f, 3d6h, 3d6m, 5mmv, 3e4c, 3ns7, 5fna, 5mtk, 6bz9, 6f6r
EMDB maps: EMD-8902, EMD-5830
Evidence: biological system reconstruction evidence based on inference from background scientific knowledge used in manual assertion (ECO:0005547)
References: PMID 30872531, PMID 20007570, PMID 20303873, PMID 29196474, PMID 25879281, PMID 17349957

Complex: NLRP1 inflammasome
Complex Portal accession: CPX-4082
Also called: CASP1-NALP1 inflammasome; CASP1-NLRP1 inflammasome; NALP1 inflammasome (ASC independent); NALP1 inflammasome; NLRP1 inflammasome

A pro-inflammatory thiol protease complex that is activated in response to pathogen infections and toxins (e.g. Anthrax lethal toxin). Primarily acts in monocytes and macrophages. Activating platform for Caspase-1 (CPX-952) through proximity-induced self-cleavage in an ATP-dependent reaction. Activated Caspase-1 cleaves interleukins 1beta (IL1B, P01584) and IL18 (Q14116) releasing the mature cytokines which are involved in a variety of inflammatory processes and is also involved in pyroptosis of macrophages, a special case of cell death, associated with infection by intracellular pathogens where it cleaves GSDMD (P57764). Belongs to the family of Inflammasomes that includes NLRP3 inflammasome (CPX-4141), NLRC4 inflammasome (CPX-4144), AIM2 inflammasome (CPX-4142) and Pyrin inflammasome (CPX-4143). Single-nucleotide polymorphisms in the NLRP1 gene are associated with vitiligo.

Properties: The NLRP1 inflammasome is a multimeric protein complex that typically comprises nucleator (NLRP1), adaptor (PYCARD), and effector (zymogen procaspase-1) subunits. NLRP1 belongs to the family of Nod-like receptors (NLRs), which constitutes 22 members in humans and 34 in mice. The FIIND (domain with function to find) region in NLRP1 is involved in homomerization and autocatalytic cleavage in this region occurs constitutively, prior to activation signals. Once cleaved, N- and C-terminal products remain associated. NLRP1 oligomerizes via its NACHT domain and interacts with PYCARD through its CARD domain. PYCARD then links procaspase-1 to the complex via CARD-CARD interactions. The complex has a ring-like organization, with an outer diameter of 13 nm and an inner diameter of 4 nm, with density peaks arranged in two concentric rings. The complex is a multimeric structure and the most likely ratio of CASP1:NLRP1:PYCARD is 1:1:1 but 2:1:1 is also a possibility. This complex can be formed without the adapter protein PYCARD, with lower catalytic activity. In this case, the CARD domain of procaspase-1 binds the CARD domain of NLRP1.

Gene Ontology: pyroptosis (GO:0070269); positive regulation of inflammatory response (GO:0050729); cysteine-type endopeptidase activity (GO:0004197); NLRP1 inflammasome complex (GO:0072558); cytoplasm (GO:0005737); positive regulation of interleukin-1 beta production (GO:0032731); pattern recognition receptor signaling pathway (GO:0002221); endopeptidase activator activity (GO:0061133); nucleolus (GO:0005730)